EC 2.5.1.78: 6,7-dimethyl-8-ribityllumazine synthase (BRENDA) (part 3 of 5)
Reaction: 1-deoxy-L-glycero-tetrulose 4-phosphate + 5-amino-6-(D-ribitylamino)uracil = 6,7-dimethyl-8-(D-ribityl)lumazine + 2 H2O + phosphate

Klinke, S.; Zylberman, V.; Vega, D.R.; Guimaraes, B.G.; Braden, B.C.; Goldbaum, F.A. Crystallographic studies on decameric Brucella spp. lumazine synthase: a novel quaternary arrangement evolved for a new function? (2005), J. Mol. Biol., 353, 124-137.
Organisms: Brucella sp.
Natural substrates and products: 5-amino-6-(1-D-ribitylamino)pyrimidine-2,4(1H,3H)-dione + (S)-2-hydroxy-3-oxobutyl dihydrogen phosphate -> 6,7-dimethyl-8-(1-D-ribityl)lumazine + phosphate + 2 H2O (the pathogen Brucella spp. expresses two proteins that exhibit lumazine synthase activity, RibH1 and RibH2. RibH1 appears to be the functional lumazine synthase in Brucella spp., whereas RibH2, an enzyme of lower catalytic activity, is a virulence factor presumably acting in response to oxidative stress)
Substrates and products: 5-amino-6-(1-D-ribitylamino)pyrimidine-2,4(1H,3H)-dione + (S)-2-hydroxy-3-oxobutyl dihydrogen phosphate -> 6,7-dimethyl-8-(1-D-ribityl)lumazine + phosphate + 2 H2O
Subunits: decamer (a head-to-head oriented dimer of pentamers. pH plays a critical role in the structure of the interface between pentamers in Brucella spp. RibH2)
Crystal structure: crystals are obtained by means of the hanging-drop, vapor-diffusion method at room temperature
Names used: RibH2

Cushman, M.; Sambaiah, T.; Jin, G.; Illarionov, B.; Fischer, M.; Bacher, A. Design, synthesis, and evaluation of 9-D-ribitylamino-1,3,7,9-tetrahydro-2,6,8-purinetriones bearing alkyl phosphate and alpha,alpha-difluorophosphonate substituents as inhibitors of riboflavin synthase and lumazine synthase (2004), J. Org. Chem., 69, 601-612.
Organisms: Bacillus subtilis, Mycobacterium tuberculosis
Substrates and products: 5-amino-6-(1-D-ribitylamino)pyrimidine-2,4(1H,3H)-dione + (3R)-3,4-dihydroxy-2-butanone 4-phosphate -> 6,7-dimethyl-8-(1-D-ribityl)lumazine + 2 H2O + phosphate [Bacillus subtilis]; 5-amino-6-(1-D-ribitylamino)pyrimidine-2,4(1H,3H)-dione + (S)-2-hydroxy-3-oxobutyl dihydrogen phosphate -> 6,7-dimethyl-8-(1-D-ribityl)lumazine + phosphate + 2 H2O [Bacillus subtilis, Mycobacterium tuberculosis]
Inhibitors (-): 1-deoxy-1-(2,6,8-trioxo-1,2,3,6,7,8-hexahydro-9H-purin-9-yl)-D-ribitol [Bacillus subtilis, Mycobacterium tuberculosis]; 1-deoxy-1-[(2,6-dioxo-5-[[5-(phosphonooxy)pentanoyl]amino]-1,2,3,6-tetrahydropyrimidin-4-yl)amino]-D-ribitol [Bacillus subtilis]; 1-deoxy-1-[2,6,8-trioxo-7-[5-(phosphonooxy)pentyl]-1,2,3,6,7,8-hexahydro-9H-purin-9-yl]-D-ribitol [Bacillus subtilis, Mycobacterium tuberculosis]; 1-deoxy-1-[2,6,8-trioxo-7-[6-(phosphonooxy)hexyl]-1,2,3,6,7,8-hexahydro-9H-purin-9-yl]-D-ribitol [Bacillus subtilis, Mycobacterium tuberculosis]; 1-deoxy-1-[[2,6-dioxo-5-(4-phosphonobutyl)-1,2,3,6-tetrahydropyrimidin-4-yl]amino]-D-ribitol [Bacillus subtilis]; 1-deoxy-1-[[2,6-dioxo-5-(5-phosphonopentyl)-1,2,3,6-tetrahydropyrimidin-4-yl]amino]-D-ribitol [Bacillus subtilis]; 1-deoxy-1-[[2,6-dioxo-5-(6-phosphonohexyl)-1,2,3,6-tetrahydropyrimidin-4-yl]amino]-D-ribitol [Bacillus subtilis]; 3-(1,3,7,9-tetrahydro-9-D-ribityl-2,6,8-trioxopurin-7-yl)-1-propanol [Mycobacterium tuberculosis]; 3-(1,3,7,9-tetrahydro-9-D-ribityl-2,6,8-trioxopurin-7-yl)propane 1-phosphate [Bacillus subtilis, Mycobacterium tuberculosis]; 4-(1,3,7,9-tetrahydro-9-D-ribityl-2,6,8-trioxopurin-7-yl)butane 1-phosphate [Bacillus subtilis, Mycobacterium tuberculosis]; 5-(1,3,7,9-tetrahydro-9-D-ribityl-2,6,8-trioxopurin-7-yl)-1,1-difluoropentane 1-phosphonate [Bacillus subtilis, Mycobacterium tuberculosis]; certain purinetriones bearing phosphate side chains can inhibit both lumazine synthase as well as riboflavin synthase, and molecular modeling with 3-(1,3,7,9-tetrahydro-9-D-ribityl-2,6,8-trioxopurin-7-yl)propane 1-phosphate suggests possible binding modes to each enzyme. Antibiotics that would inhibit both lumazine synthase and riboflavin synthase would be less likely to suffer from the development of antibiotic resistance by the organisms that they are supposed to treat, since pathogenic microorganisms would have to simultaneously select for mutations in both enzymes in order to escape the cytotoxic effects of the antibiotics [Bacillus subtilis]
Ki: 0.0026 mM for 3-(1,3,7,9-tetrahydro-9-D-ribityl-2,6,8-trioxopurin-7-yl)-1-propanol (pH 7.0, 37°C, variable concentration of 5-amino-6-ribitylamino-2,4(1H,3H)-pyrimidinedione) [Mycobacterium tuberculosis]; 0.0041 mM for 4-(1,3,7,9-tetrahydro-9-D-ribityl-2,6,8-trioxopurin-7-yl)butane 1-phosphate (pH 7.0, 37°C, variable concentration of 5-amino-6-ribitylamino-2,4(1H,3H)-pyrimidinedione) [Mycobacterium tuberculosis]; 0.0045 mM for 3-(1,3,7,9-tetrahydro-9-D-ribityl-2,6,8-trioxopurin-7-yl)propane 1-phosphate (pH 7.0, 37°C, variable concentration of 5-amino-6-ribitylamino-2,4(1H,3H)-pyrimidinedione) [Mycobacterium tuberculosis]; 0.0047 mM for 1-deoxy-1-[2,6,8-trioxo-7-[5-(phosphonooxy)pentyl]-1,2,3,6,7,8-hexahydro-9H-purin-9-yl]-D-ribitol (pH 7.0, 37°C, variable concentration of 5-amino-6-ribitylamino-2,4(1H,3H)-pyrimidinedione) [Mycobacterium tuberculosis]; 0.0091 mM for 1-deoxy-1-(2,6,8-trioxo-1,2,3,6,7,8-hexahydro-9H-purin-9-yl)-D-ribitol (pH 7.0, 37°C, variable concentration of 5-amino-6-ribitylamino-2,4(1H,3H)-pyrimidinedione) [Mycobacterium tuberculosis]; 0.0414 mM for 3-(1,3,7,9-tetrahydro-9-D-ribityl-2,6,8-trioxopurin-7-yl)propane 1-phosphate (pH 7.0, 37°C, variable concentration of 5-amino-6-ribitylamino-2,4(1H,3H)-pyrimidinedione) [Bacillus subtilis]; 0.046 mM for 1-deoxy-1-(2,6,8-trioxo-1,2,3,6,7,8-hexahydro-9H-purin-9-yl)-D-ribitol (pH 7.0, 37°C, variable concentration of L-3,4-dihydroxybutan-2-one 4-phosphate) [Bacillus subtilis]; 0.06 mM for 5-(1,3,7,9-tetrahydro-9-D-ribityl-2,6,8-trioxopurin-7-yl)-1,1-difluoropentane 1-phosphonate (pH 7.0, 37°C, variable concentration of 5-amino-6-ribitylamino-2,4(1H,3H)-pyrimidinedione) [Mycobacterium tuberculosis]; 0.0783 mM for 1-deoxy-1-[2,6,8-trioxo-7-[6-(phosphonooxy)hexyl]-1,2,3,6,7,8-hexahydro-9H-purin-9-yl]-D-ribitol (pH 7.0, 37°C, variable concentration of 5-amino-6-ribitylamino-2,4(1H,3H)-pyrimidinedione) [Bacillus subtilis]; 0.13 mM for 1-deoxy-1-[[2,6-dioxo-5-(6-phosphonohexyl)-1,2,3,6-tetrahydropyrimidin-4-yl]amino]-D-ribitol (pH 7.0, 37°C, variable concentration of L-3,4-dihydroxybutan-2-one 4-phosphate) [Bacillus subtilis]; 0.132 mM for 5-(1,3,7,9-tetrahydro-9-D-ribityl-2,6,8-trioxopurin-7-yl)-1,1-difluoropentane 1-phosphonate (pH 7.0, 37°C, variable concentration of 5-amino-6-ribitylamino-2,4(1H,3H)-pyrimidinedione) [Bacillus subtilis]; 0.168 mM for 4-(1,3,7,9-tetrahydro-9-D-ribityl-2,6,8-trioxopurin-7-yl)butane 1-phosphate (pH 7.0, 37°C, variable concentration of 5-amino-6-ribitylamino-2,4(1H,3H)-pyrimidinedione) [Bacillus subtilis]; 0.17 mM for 1-deoxy-1-[2,6,8-trioxo-7-[6-(phosphonooxy)hexyl]-1,2,3,6,7,8-hexahydro-9H-purin-9-yl]-D-ribitol (pH 7.0, 37°C, variable concentration of 5-amino-6-ribitylamino-2,4(1H,3H)-pyrimidinedione) [Mycobacterium tuberculosis]; 0.175 mM for 1-deoxy-1-[2,6,8-trioxo-7-[6-(phosphonooxy)hexyl]-1,2,3,6,7,8-hexahydro-9H-purin-9-yl]-D-ribitol (pH 7.0, 37°C, variable concentration of L-3,4-dihydroxybutan-2-one 4-phosphate) [Bacillus subtilis]; 0.18 mM for 1-deoxy-1-[[2,6-dioxo-5-(5-phosphonopentyl)-1,2,3,6-tetrahydropyrimidin-4-yl]amino]-D-ribitol (pH 7.0, 37°C, variable concentration of L-3,4-dihydroxybutan-2-one 4-phosphate) [Bacillus subtilis]; 0.271 mM for 1-deoxy-1-[2,6,8-trioxo-7-[5-(phosphonooxy)pentyl]-1,2,3,6,7,8-hexahydro-9H-purin-9-yl]-D-ribitol (pH 7.0, 37°C, variable concentration of 5-amino-6-ribitylamino-2,4(1H,3H)-pyrimidinedione) [Bacillus subtilis]; 0.44 mM for 1-deoxy-1-[[2,6-dioxo-5-(4-phosphonobutyl)-1,2,3,6-tetrahydropyrimidin-4-yl]amino]-D-ribitol (pH 7.0, 37°C, variable concentration of L-3,4-dihydroxybutan-2-one 4-phosphate) [Bacillus subtilis]; 0.83 mM for 1-deoxy-1-[(2,6-dioxo-5-[[5-(phosphonooxy)pentanoyl]amino]-1,2,3,6-tetrahydropyrimidin-4-yl)amino]-D-ribitol (pH 7.0, 37°C, variable concentration of L-3,4-dihydroxybutan-2-one 4-phosphate) [Bacillus subtilis]; 0.852 mM for 1-deoxy-1-[2,6,8-trioxo-7-[5-(phosphonooxy)pentyl]-1,2,3,6,7,8-hexahydro-9H-purin-9-yl]-D-ribitol (pH 7.0, 37°C, variable concentration of L-3,4-dihydroxybutan-2-one 4-phosphate) [Bacillus subtilis]
KM: 0.0052 mM for L-3,4-dihydroxybutan-2-one 4-phosphate (pH 7.0, 37°C, Tris buffer) [Bacillus subtilis, Mycobacterium tuberculosis]; 0.0067 mM for L-3,4-dihydroxybutan-2-one 4-phosphate (pH 7.0, 37°C, MOPS buffer) [Bacillus subtilis, Mycobacterium tuberculosis]; 0.05 mM for L-3,4-dihydroxybutan-2-one 4-phosphate (pH 7.0, 37°C, phosphate buffer) [Bacillus subtilis, Mycobacterium tuberculosis]
pH optimum: 7 (assay at) [Bacillus subtilis]
Temperature optimum: 37 °C (assay at) [Bacillus subtilis]
Application: medicine (certain purinetriones bearing phosphate side chains can inhibit both lumazine synthase as well as riboflavin synthase, and molecular modeling with 3-(1,3,7,9-tetrahydro-9-D-ribityl-2,6,8-trioxopurin-7-yl)propane 1-phosphate suggests possible binding modes to each enzyme. Antibiotics that would inhibit both lumazine synthase and riboflavin synthase would be less likely to suffer from the development of antibiotic resistance by the organisms that they are supposed to treat, since pathogenic microorganisms would have to simultaneously select for mutations in both enzymes in order to escape the cytotoxic effects of the antibiotics) [Bacillus subtilis]

Chen, J.; Sambaiah, T.; Illarionov, B.; Fischer, M.; Bacher, A.; Cushman, M. Design, synthesis, and evaluation of acyclic C-nucleoside and N-methylated derivatives of the ribitylaminopyrimidine substrate of lumazine synthase as potential enzyme inhibitors and mechanistic probes (2004), J. Org. Chem., 69, 6996-7003.
Organisms: Bacillus subtilis, Mycobacterium tuberculosis
Substrates and products: 5-amino-6-(1-D-ribitylamino)pyrimidine-2,4(1H,3H)-dione + (S)-2-hydroxy-3-oxobutyl dihydrogen phosphate -> 6,7-dimethyl-8-(1-D-ribityl)lumazine + phosphate + 2 H2O [Bacillus subtilis, Mycobacterium tuberculosis]
Inhibitors (-): (1R)-1,2-dideoxy-1-fluoro-1-(5-nitro-2,6-dioxo-1,2,3,6-tetrahydropyrimidin-4-yl)-D-ribo-hexitol [Mycobacterium tuberculosis]; (1S)-1,2-dideoxy-1-fluoro-1-(5-nitro-2,6-dioxo-1,2,3,6-tetrahydropyrimidin-4-yl)-D-ribo-hexitol [Bacillus subtilis, Mycobacterium tuberculosis]; 1-[(5-amino-2,6-dioxo-1,2,3,6-tetrahydropyrimidin-4-yl)(methyl)amino]-1-deoxy-D-ribitol hydrochloride [Bacillus subtilis, Mycobacterium tuberculosis]; 5-nitro-6-[(D-ribityl)methyl]pyrimidine-2,4-dione [Bacillus subtilis]; no inhibition: 5-amino-6-[(D-ribityl)methyl]pyrimidine-2,4-dione hydrochloride, 5-nitro-6-(N-methyl)ribitylpyrimidine-2,4-dione [Bacillus subtilis]
Ki: 0.074 mM for (1S)-1,2-dideoxy-1-fluoro-1-(5-nitro-2,6-dioxo-1,2,3,6-tetrahydropyrimidin-4-yl)-D-ribo-hexitol (pH 7.0, 37°C, variable concentration of 5-amino-6-ribitylamino-2,4(1H,3H)-pyrimidinedione) [Mycobacterium tuberculosis]; 0.113 mM for (1R)-1,2-dideoxy-1-fluoro-1-(5-nitro-2,6-dioxo-1,2,3,6-tetrahydropyrimidin-4-yl)-D-ribo-hexitol (pH 7.0, 37°C, variable concentration of 5-amino-6-ribitylamino-2,4(1H,3H)-pyrimidinedione) [Mycobacterium tuberculosis]; 0.18 mM for 1-[(5-amino-2,6-dioxo-1,2,3,6-tetrahydropyrimidin-4-yl)(methyl)amino]-1-deoxy-D-ribitol hydrochloride (pH 7.0, 37°C, variable concentration of 5-amino-6-ribitylamino-2,4(1H,3H)-pyrimidinedione) [Bacillus subtilis]; 0.221 mM for (1S)-1,2-dideoxy-1-fluoro-1-(5-nitro-2,6-dioxo-1,2,3,6-tetrahydropyrimidin-4-yl)-D-ribo-hexitol (pH 7.0, 37°C, variable concentration of 5-amino-6-ribitylamino-2,4(1H,3H)-pyrimidinedione) [Bacillus subtilis]; 0.264 mM for 5-nitro-6-[(D-ribityl)methyl]pyrimidine-2,4-dione (pH 7.0, 37°C, variable concentration of 5-amino-6-ribitylamino-2,4(1H,3H)-pyrimidinedione) [Bacillus subtilis]; 0.341 mM for 1-[(5-amino-2,6-dioxo-1,2,3,6-tetrahydropyrimidin-4-yl)(methyl)amino]-1-deoxy-D-ribitol hydrochloride (pH 7.0, 37°C, variable concentration of 5-amino-6-ribitylamino-2,4(1H,3H)-pyrimidinedione) [Mycobacterium tuberculosis]; 0.492 mM for 1-[(5-amino-2,6-dioxo-1,2,3,6-tetrahydropyrimidin-4-yl)(methyl)amino]-1-deoxy-D-ribitol hydrochloride (pH 7.0, 37°C, variable concentration of L-3,4-dihydroxybutan-2-one 4-phosphate) [Bacillus subtilis]
pH optimum: 7 (assay at) [Bacillus subtilis, Mycobacterium tuberculosis]
Temperature optimum: 37 °C (assay at) [Bacillus subtilis, Mycobacterium tuberculosis]

Cushman, M.; Jin, G.; Sambaiah, T.; Illarionov, B.; Fischer, M.; Ladenstein, R.; Bacher, A. Design, synthesis, and biochemical evaluation of 1,5,6,7-tetrahydro-6,7-dioxo-9-D-ribitylaminolumazines bearing alkyl phosphate substituents as inhibitors of lumazine synthase and riboflavin synthase (2005), J. Org. Chem., 70, 8162-8170.
Organisms: Bacillus subtilis, Mycobacterium tuberculosis
Natural substrates and products: 5-amino-6-(1-D-ribitylamino)pyrimidine-2,4(1H,3H)-dione + (S)-2-hydroxy-3-oxobutyl dihydrogen phosphate -> 6,7-dimethyl-8-(1-D-ribityl)lumazine + phosphate + 2 H2O (penultimate step of riboflavin biosynthesis) [Bacillus subtilis, Mycobacterium tuberculosis]
Substrates and products: 5-amino-6-(1-D-ribitylamino)pyrimidine-2,4(1H,3H)-dione + (S)-2-hydroxy-3-oxobutyl dihydrogen phosphate -> 6,7-dimethyl-8-(1-D-ribityl)lumazine + phosphate + 2 H2O [Bacillus subtilis, Mycobacterium tuberculosis]
Inhibitors (-): 1-deoxy-1-(2,4,6,7-tetraoxo-1,3,4,5,6,7-hexahydropteridin-8(2H)-yl)-D-ribitol [Bacillus subtilis, Mycobacterium tuberculosis]; 1-deoxy-1-[2,4,6,7-tetraoxo-5-[4-(phosphonooxy)butyl]-1,3,4,5,6,7-hexahydropteridin-8(2H)-yl]-D-ribitol [Mycobacterium tuberculosis]; 1-deoxy-1-[2,4,6,7-tetraoxo-5-[5-(phosphonooxy)pentyl]-1,3,4,5,6,7-hexahydropteridin-8(2H)-yl]-D-ribitol [Mycobacterium tuberculosis]; 1-deoxy-1-[2,6,8-trioxo-7-[4-(phosphonooxy)butyl]-1,2,3,6,7,8-hexahydro-9H-purin-9-yl]-D-ribitol [Bacillus subtilis, Mycobacterium tuberculosis]; 1-deoxy-1-[2,6,8-trioxo-7-[5-(phosphonooxy)pentyl]-1,2,3,6,7,8-hexahydro-9H-purin-9-yl]-D-ribitol [Bacillus subtilis, Mycobacterium tuberculosis]; 4-(1,5,6,7-tetrahydro-6,7-dioxo-8-D-ribityllumazin-5-yl)butane 1-phosphate [Bacillus subtilis, Mycobacterium tuberculosis]; 5-(1,5,6,7-tetrahydro-6,7-dioxo-8-D-ribityllumazin-5-yl)pentane 1-phosphate [Bacillus subtilis, Mycobacterium tuberculosis]
Ki: 0.0000041 mM for 1-deoxy-1-[2,6,8-trioxo-7-[4-(phosphonooxy)butyl]-1,2,3,6,7,8-hexahydro-9H-purin-9-yl]-D-ribitol (pH 7.0, 37°C) [Mycobacterium tuberculosis]; 0.0000047 mM for 1-deoxy-1-[2,6,8-trioxo-7-[5-(phosphonooxy)pentyl]-1,2,3,6,7,8-hexahydro-9H-purin-9-yl]-D-ribitol (pH 7.0, 37°C) [Mycobacterium tuberculosis]; 0.000012 mM for 5-(1,5,6,7-tetrahydro-6,7-dioxo-8-D-ribityllumazin-5-yl)pentane 1-phosphate (pH 7.0, 37°C) [Mycobacterium tuberculosis]; 0.000012 mM for 1-deoxy-1-[2,4,6,7-tetraoxo-5-[5-(phosphonooxy)pentyl]-1,3,4,5,6,7-hexahydropteridin-8(2H)-yl]-D-ribitol (pH 7.0, 37°C) [Mycobacterium tuberculosis]; 0.000036 mM for 4-(1,5,6,7-tetrahydro-6,7-dioxo-8-D-ribityllumazin-5-yl)butane 1-phosphate (pH 7.0, 37°C) [Mycobacterium tuberculosis]; 0.000036 mM for 1-deoxy-1-[2,4,6,7-tetraoxo-5-[4-(phosphonooxy)butyl]-1,3,4,5,6,7-hexahydropteridin-8(2H)-yl]-D-ribitol (pH 7.0, 37°C) [Mycobacterium tuberculosis]; 0.0014 mM for 1-deoxy-1-(2,4,6,7-tetraoxo-1,3,4,5,6,7-hexahydropteridin-8(2H)-yl)-D-ribitol (pH 7.0, 37°C) [Mycobacterium tuberculosis]; 0.0078 mM for 1-deoxy-1-(2,4,6,7-tetraoxo-1,3,4,5,6,7-hexahydropteridin-8(2H)-yl)-D-ribitol (pH 7.0, 37°C) [Bacillus subtilis]; 0.027 mM for 5-(1,5,6,7-tetrahydro-6,7-dioxo-8-D-ribityllumazin-5-yl)pentane 1-phosphate (pH 7.0, 37°C) [Bacillus subtilis]; 0.15 mM for 4-(1,5,6,7-tetrahydro-6,7-dioxo-8-D-ribityllumazin-5-yl)butane 1-phosphate (pH 7.0, 37°C) [Bacillus subtilis]; 0.17 mM for 1-deoxy-1-[2,6,8-trioxo-7-[4-(phosphonooxy)butyl]-1,2,3,6,7,8-hexahydro-9H-purin-9-yl]-D-ribitol (pH 7.0, 37°C) [Bacillus subtilis]; 0.27 mM for 1-deoxy-1-[2,6,8-trioxo-7-[5-(phosphonooxy)pentyl]-1,2,3,6,7,8-hexahydro-9H-purin-9-yl]-D-ribitol (pH 7.0, 37°C) [Bacillus subtilis]
pH optimum: 7 (assay at) [Mycobacterium tuberculosis]
Temperature optimum: 37 °C (assay at) [Mycobacterium tuberculosis]

Zhang, Y.; Illarionov, B.; Bacher, A.; Fischer, M.; Georg, G.I.; Ye, Q.Z.; Vander Velde, D.; Fanwick, P.E.; Song, Y.; Cushman, M. A novel lumazine synthase inhibitor derived from oxidation of 1,3,6,8-tetrahydroxy-2,7-naphthyridine to a tetraazaperylenehexaone derivative (2007), J. Org. Chem., 72, 2769-2776.
Organisms: Schizosaccharomyces pombe
Substrates and products: 5-amino-6-ribitylamino-2,4(1H,3H)-pyrimidinedione + L-3,4-dihydroxybutan-2-one 4-phosphate -> 6,7-dimethyl-8-(1-D-ribityl)lumazine + 2 H2O + phosphate
Inhibitors (-): 1,3,6,8-tetrahydroxynaphthyridine; 2,5,8,11-tetraaza-5,11-dihydro-4,10-dihydroxyperylene-1,3,6,7,9,12-hexaone
Ki: 0.022 mM for 2,5,8,11-tetraaza-5,11-dihydro-4,10-dihydroxyperylene-1,3,6,7,9,12-hexaone (pH 7.0, 37°C, phosphate buffer); 0.066 mM for 2,5,8,11-tetraaza-5,11-dihydro-4,10-dihydroxyperylene-1,3,6,7,9,12-hexaone (pH 7.0, 37°C, Tris buffer); 0.35 mM for 1,3,6,8-tetrahydroxynaphthyridine (pH 7.0, 37°C)
Specific activity: 0.266 µmol/min/mg

Talukdar, A.; Breen, M.; Bacher, A.; Illarionov, B.; Fischer, M.; Georg, G.; Ye, Q.Z.; Cushman, M. Discovery and development of a small molecule library with lumazine synthase inhibitory activity (2009), J. Org. Chem., 74, 5123-5134.
Organisms: Mycobacterium tuberculosis, Schizosaccharomyces pombe
Substrates and products: 5-amino-6-(1-D-ribitylamino)pyrimidine-2,4(1H,3H)-dione + (S)-2-hydroxy-3-oxobutyl dihydrogen phosphate -> 6,7-dimethyl-8-(1-D-ribityl)lumazine + phosphate (penultimate step of riboflavin biosynthesis) [Mycobacterium tuberculosis]; 5-amino-6-(1-D-ribitylamino)pyrimidine-2,4(1H,3H)-dione + (S)-2-hydroxy-3-oxobutyl dihydrogen phosphate -> 6,7-dimethyl-8-(1-D-ribityl)lumazine + phosphate + 2 H2O [Schizosaccharomyces pombe]
Inhibitors (-): (E)-3-hydroxy-4-(2-(5-nitro-2,6-dioxo-1,2,3,6-tetrahydropyrimidine-4-yl)vinyl)benzoic acid [Mycobacterium tuberculosis, Schizosaccharomyces pombe]; (E)-4-(2-(5-nitro-2,6-dioxo-1,2,3,6-tetrahydropyrimidine-4-yl)vinyl)benzoate [Schizosaccharomyces pombe]; (E)-4-(2-(5-nitro-2,6-dioxo-1,2,3,6-tetrahydropyrimidine-4-yl)vinyl)benzoic acid [Mycobacterium tuberculosis]; (E)-5-nitro-6-(2-hydroxystyryl)pyrimidine-2,4(1H,3H)-dione (competitive) [Mycobacterium tuberculosis, Schizosaccharomyces pombe]; (E)-5-nitro-6-(3-(pyridin-3-yl)vinyl)pyrimidine-2,4(1H,3H)-dione [Mycobacterium tuberculosis]; (E)-5-nitro-6-(3-nitrostyryl)pyrimidine-2,4(1H,3H)-dione [Mycobacterium tuberculosis, Schizosaccharomyces pombe]; (E)-5-nitro-6-(4-bromostyryl)pyrimidine-2,4(1H,3H)-dione [Mycobacterium tuberculosis]; (E)-5-nitro-6-(4-nitrostyryl)pyrimidine-2,4(1H,3H)-dione [Mycobacterium tuberculosis, Schizosaccharomyces pombe]; (E)-5-nitro-6-[2-(1H-pyrrol-2-yl)vinyl]pyrimidine-2,4(1H,3H)-dione [Mycobacterium tuberculosis, Schizosaccharomyces pombe]; (E)-6-(2,3,4-trimethoxystyryl)-5-nitropyrimidine-2,4(1H,3H)-dione [Mycobacterium tuberculosis]; (E)-6-(2,3-dihydroxystyryl)-5-nitropyrimidine-2,4(1H,3H)-dione [Mycobacterium tuberculosis, Schizosaccharomyces pombe]; (E)-6-(2,3-dimethoxystyryl)-5-nitropyrimidine-2,4(1H,3H)-dione [Mycobacterium tuberculosis, Schizosaccharomyces pombe]; (E)-6-(2-(3H-indol-3-yl)vinyl)-5-nitropyrimidine-2,4(1H,3H)-dione [Mycobacterium tuberculosis, Schizosaccharomyces pombe]; (E)-6-(2-(naphthalen-2-yl)vinyl)-5-nitropyrimidine-2,4(1H,3H)-dione [Mycobacterium tuberculosis, Schizosaccharomyces pombe]; (E)-6-(2-fluoro-3-methoxystyryl)-5-nitropyrimidine-2,4(1H,3H)-dione [Mycobacterium tuberculosis, Schizosaccharomyces pombe]; (E)-6-(2-fluorostyryl)-5-nitropyrimidine-2,4(1H,3H)-dione [Mycobacterium tuberculosis]; (E)-6-(2-hydroxy-3-nitrostyryl)-3-nitropyrimidine-2,4(1H,3H)-dione [Mycobacterium tuberculosis]; (E)-6-(2-hydroxy-5-nitrostyryl)-5-nitropyrimidine-2,4(1H,3H)-dione [Mycobacterium tuberculosis]; (E)-6-(2-methoxy-5-nitrostyryl)-5-nitropyrimidine-2,4(1H,3H)-dione [Mycobacterium tuberculosis, Schizosaccharomyces pombe]; (E)-6-(2-methoxystyryl)-5-nitropyrimidine-2,4(1H,3H)-dione [Mycobacterium tuberculosis, Schizosaccharomyces pombe]; (E)-6-(2-nitrostyryl)-5-nitropyrimidine-2,4(1H,3H)-dione [Mycobacterium tuberculosis]; (E)-6-(3,4,5-trimethoxystyryl)-5-nitropyrimidine-2,4(1H,3H)-dione [Mycobacterium tuberculosis]; (E)-6-(3,4-dimethoxystyryl)-5-nitropyrimidine-2,4(1H,3H)-dione [Mycobacterium tuberculosis]; (E)-6-(3-hydroxy-4-methoxystyryl)-5-nitropyrimidine-2,4(1H,3H)-dione [Mycobacterium tuberculosis]; (E)-6-(3-hydroxy-4-nitrostyryl)-5-nitropyrimidine-2,4(1H,3H)-dione [Mycobacterium tuberculosis, Schizosaccharomyces pombe]; (E)-6-(3-hydroxystyryl)-5-nitropyrimidine-2,4(1H,3H)-dione (competitive) [Mycobacterium tuberculosis]; (E)-6-(4-chlorostyryl)-5-nitropyrimidine-2,4(1H,3H)-dione [Mycobacterium tuberculosis]; (E)-6-(4-fluorostyryl)-5-nitropyrimidine-2,4(1H,3H)-dione [Mycobacterium tuberculosis]; (E)-6-(4-hydroxy-3-nitrostyryl)-5-nitropyrimidine-2,4(1H,3H)-dione [Mycobacterium tuberculosis]; (E)-6-(4-hydroxystyryl)-5-nitropyrimidine-2,4(1H,3H)-dione [Mycobacterium tuberculosis]; 5-nitro-6-styryluracil [Mycobacterium tuberculosis, Schizosaccharomyces pombe]
Ki: 0.0037 mM for (E)-5-nitro-6-(4-nitrostyryl)pyrimidine-2,4(1H,3H)-dione (pH 7.0, 27°C) [Mycobacterium tuberculosis]; 0.0049 mM for (E)-6-(2,3-dihydroxystyryl)-5-nitropyrimidine-2,4(1H,3H)-dione (pH 7.0, 27°C) [Schizosaccharomyces pombe]; 0.0071 mM for (E)-6-(3-hydroxystyryl)-5-nitropyrimidine-2,4(1H,3H)-dione (pH 7.0, 27°C) [Mycobacterium tuberculosis]; 0.0078 mM for (E)-6-(2-fluorostyryl)-5-nitropyrimidine-2,4(1H,3H)-dione (pH 7.0, 27°C) [Mycobacterium tuberculosis]; 0.0096 mM for (E)-6-(2,3-dimethoxystyryl)-5-nitropyrimidine-2,4(1H,3H)-dione (pH 7.0, 27°C) [Mycobacterium tuberculosis]; 0.011 mM for (E)-6-(2-(naphthalen-2-yl)vinyl)-5-nitropyrimidine-2,4(1H,3H)-dione (pH 7.0, 27°C) [Mycobacterium tuberculosis]; 0.011 mM for (E)-5-nitro-6-(3-nitrostyryl)pyrimidine-2,4(1H,3H)-dione (pH 7.0, 27°C) [Schizosaccharomyces pombe]; 0.012 mM for (E)-6-(2,3-dihydroxystyryl)-5-nitropyrimidine-2,4(1H,3H)-dione (pH 7.0, 27°C) [Mycobacterium tuberculosis]; 0.012 mM for (E)-6-(3-hydroxy-4-nitrostyryl)-5-nitropyrimidine-2,4(1H,3H)-dione (pH 7.0, 27°C) [Mycobacterium tuberculosis]; 0.012 mM for (E)-6-(4-hydroxystyryl)-5-nitropyrimidine-2,4(1H,3H)-dione (pH 7.0, 27°C) [Mycobacterium tuberculosis]; 0.013 mM for (E)-5-nitro-6-(4-nitrostyryl)pyrimidine-2,4(1H,3H)-dione (pH 7.0, 27°C) [Schizosaccharomyces pombe]; 0.013 mM for (E)-5-nitro-6-[2-(1H-pyrrol-2-yl)vinyl]pyrimidine-2,4(1H,3H)-dione (pH 7.0, 27°C) [Schizosaccharomyces pombe]; 0.015 mM for 5-nitro-6-styryluracil (pH 7.0, 27°C) [Mycobacterium tuberculosis]; 0.016 mM for (E)-6-(2-nitrostyryl)-5-nitropyrimidine-2,4(1H,3H)-dione (pH 7.0, 27°C) [Mycobacterium tuberculosis]; 0.017 mM for (E)-6-(3,4,5-trimethoxystyryl)-5-nitropyrimidine-2,4(1H,3H)-dione (pH 7.0, 27°C) [Mycobacterium tuberculosis]; 0.023 mM for (E)-6-(2-methoxy-5-nitrostyryl)-5-nitropyrimidine-2,4(1H,3H)-dione (pH 7.0, 27°C) [Mycobacterium tuberculosis]; 0.024 mM for (E)-6-(2-fluoro-3-methoxystyryl)-5-nitropyrimidine-2,4(1H,3H)-dione (pH 7.0, 27°C) [Mycobacterium tuberculosis]; 0.026 mM for (E)-5-nitro-6-(4-bromostyryl)pyrimidine-2,4(1H,3H)-dione (pH 7.0, 27°C) [Mycobacterium tuberculosis]; 0.026 mM for (E)-5-nitro-6-(3-(pyridin-3-yl)vinyl)pyrimidine-2,4(1H,3H)-dione (pH 7.0, 27°C) [Mycobacterium tuberculosis]; 0.028 mM for (E)-6-(2-methoxystyryl)-5-nitropyrimidine-2,4(1H,3H)-dione (pH 7.0, 27°C) [Mycobacterium tuberculosis]; 0.03 mM for (E)-5-nitro-6-[2-(1H-pyrrol-2-yl)vinyl]pyrimidine-2,4(1H,3H)-dione (pH 7.0, 27°C) [Mycobacterium tuberculosis]; 0.031 mM for (E)-6-(2-hydroxy-5-nitrostyryl)-5-nitropyrimidine-2,4(1H,3H)-dione (pH 7.0, 27°C) [Mycobacterium tuberculosis]; 0.032 mM for (E)-6-(3,4-dimethoxystyryl)-5-nitropyrimidine-2,4(1H,3H)-dione (pH 7.0, 27°C) [Mycobacterium tuberculosis]; 0.035 mM for (E)-4-(2-(5-nitro-2,6-dioxo-1,2,3,6-tetrahydropyrimidine-4-yl)vinyl)benzoic acid (pH 7.0, 27°C) [Mycobacterium tuberculosis]; 0.041 mM for (E)-4-(2-(5-nitro-2,6-dioxo-1,2,3,6-tetrahydropyrimidine-4-yl)vinyl)benzoate (pH 7.0, 27°C) [Schizosaccharomyces pombe]; 0.042 mM for (E)-5-nitro-6-(3-nitrostyryl)pyrimidine-2,4(1H,3H)-dione (pH 7.0, 27°C) [Mycobacterium tuberculosis]; 0.042 mM for (E)-6-(2-hydroxy-3-nitrostyryl)-3-nitropyrimidine-2,4(1H,3H)-dione (pH 7.0, 27°C) [Mycobacterium tuberculosis]; 0.045 mM for (E)-6-(4-chlorostyryl)-5-nitropyrimidine-2,4(1H,3H)-dione (pH 7.0, 27°C) [Mycobacterium tuberculosis]; 0.048 mM for (E)-6-(2,3,4-trimethoxystyryl)-5-nitropyrimidine-2,4(1H,3H)-dione (pH 7.0, 27°C) [Mycobacterium tuberculosis]; 0.052 mM for (E)-6-(3-hydroxy-4-methoxystyryl)-5-nitropyrimidine-2,4(1H,3H)-dione (pH 7.0, 27°C) [Mycobacterium tuberculosis]; 0.07 mM for (E)-6-(2-(3H-indol-3-yl)vinyl)-5-nitropyrimidine-2,4(1H,3H)-dione (pH 7.0, 27°C) [Mycobacterium tuberculosis]; 0.085 mM for (E)-6-(2-methoxy-5-nitrostyryl)-5-nitropyrimidine-2,4(1H,3H)-dione (pH 7.0, 27°C) [Schizosaccharomyces pombe]; 0.086 mM for (E)-6-(4-fluorostyryl)-5-nitropyrimidine-2,4(1H,3H)-dione (pH 7.0, 27°C) [Mycobacterium tuberculosis]; 0.087 mM for (E)-6-(4-hydroxy-3-nitrostyryl)-5-nitropyrimidine-2,4(1H,3H)-dione (pH 7.0, 27°C) [Mycobacterium tuberculosis]
Ki: 0.094 mM for (E)-6-(3-hydroxy-4-nitrostyryl)-5-nitropyrimidine-2,4(1H,3H)-dione (pH 7.0, 27°C) [Schizosaccharomyces pombe]; 0.094 mM for (E)-6-(2-(naphthalen-2-yl)vinyl)-5-nitropyrimidine-2,4(1H,3H)-dione (pH 7.0, 27°C) [Schizosaccharomyces pombe]; 0.095 mM for (E)-5-nitro-6-(2-hydroxystyryl)pyrimidine-2,4(1H,3H)-dione (pH 7.0, 27°C) [Mycobacterium tuberculosis]; 0.13 mM for (E)-3-hydroxy-4-(2-(5-nitro-2,6-dioxo-1,2,3,6-tetrahydropyrimidine-4-yl)vinyl)benzoic acid (pH 7.0, 27°C) [Schizosaccharomyces pombe]; 0.141 mM for (E)-6-(2-(3H-indol-3-yl)vinyl)-5-nitropyrimidine-2,4(1H,3H)-dione (pH 7.0, 27°C) [Schizosaccharomyces pombe]; 0.143 mM for 5-nitro-6-styryluracil (pH 7.0, 27°C) [Schizosaccharomyces pombe]; 0.151 mM for (E)-6-(2-fluoro-3-methoxystyryl)-5-nitropyrimidine-2,4(1H,3H)-dione (pH 7.0, 27°C) [Schizosaccharomyces pombe]; 0.197 mM for (E)-3-hydroxy-4-(2-(5-nitro-2,6-dioxo-1,2,3,6-tetrahydropyrimidine-4-yl)vinyl)benzoic acid (pH 7.0, 27°C) [Mycobacterium tuberculosis]; 0.205 mM for (E)-6-(2-methoxystyryl)-5-nitropyrimidine-2,4(1H,3H)-dione (pH 7.0, 27°C) [Schizosaccharomyces pombe]; 0.21 mM for (E)-5-nitro-6-(2-hydroxystyryl)pyrimidine-2,4(1H,3H)-dione (pH 7.0, 27°C) [Schizosaccharomyces pombe]; 0.243 mM for (E)-6-(2,3-dimethoxystyryl)-5-nitropyrimidine-2,4(1H,3H)-dione (pH 7.0, 27°C) [Schizosaccharomyces pombe]
Specific activity: 0.113 µmol/min/mg [Schizosaccharomyces pombe, Mycobacterium tuberculosis]
pH optimum: 7 (assay at) [Schizosaccharomyces pombe, Mycobacterium tuberculosis]
Temperature optimum: 27 °C (assay at) [Schizosaccharomyces pombe, Mycobacterium tuberculosis]

Dantas, S.F.; Vieira de Rezende, T.C.; Bailao, A.M.; Taborda, C.P.; da Silva Santos, R.; Pacheco de Castro, K.; Maria de Almeida Soares, C. Identification and characterization of antigenic proteins potentially expressed during the infectious process of Paracoccidioides brasiliensis (2009), Microbes Infect., 11, 895-903.
Organisms: Paracoccidioides brasiliensis
Subunits: x * 19000, calculated from sequence
Molecular weight: 19000 Da (x * 19000, calculated from sequence)
pI: 6.6 (calculated from sequence)
Names used: Pbls

Rosas, G.; Fragoso, G.; Ainciart, N.; Esquivel-Guadarrama, F.; Santana, A.; Bobes, R.J.; Ramirez-Pliego, O.; Toledo, A.; Cruz-Revilla, C.; Meneses, G.M.; Berguer, P.; Goldbaum, F.A.; Sciutto, E. Brucella spp. lumazine synthase: a novel adjuvant and antigen delivery system to effectively induce oral immunity (2006), Microbes Infect., 8, 1277-1286.
Organisms: Brucella sp.
Application: medicine (Brucella lumazine synthase can be used as both an antigen-carrier and as an adjuvant in the design of new oral subunit vaccines)

Fornasari, M.S.; Laplagne, D.A.; Frankel, N.; Cauerhff, A.A.; Goldbaum, F.A.; Echave, J. Sequence determinants of quaternary structure in lumazine synthase (2003), Mol. Biol. Evol., 21, 97-107.
Organisms: Actinobacillus pleuropneumoniae, Agrobacterium tumefaciens, Agrobacterium tumefaciens C58 / ATCC 33970, Anabaena sp., Aquifex aeolicus, Arabidopsis thaliana, Archaeoglobus fulgidus, Bacillus amyloliquefaciens, Bacillus subtilis, Bartonella henselae, Brucella abortus, Buchnera aphidicola, Campylobacter jejuni, Caulobacter vibrioides, Chlamydia muridarum, Chlamydia pneumoniae, Chlamydia trachomatis, Chlorobaculum tepidum, Clostridium acetobutylicum, Clostridium perfringens, Corynebacterium ammoniagenes, Corynebacterium glutamicum, Deinococcus radiodurans, Fusobacterium nucleatum, Haemophilus influenzae, Halalkalibacterium halodurans, Halobacterium salinarum, Helicobacter pylori, Helicobacter pylori J99, Lactococcus lactis subsp. lactis, Mesorhizobium loti, Methanocaldococcus jannaschii, Methanopyrus kandleri, Methanosarcina acetivorans, Methanosarcina mazei, Methanothermobacter thermautotrophicus, Mycobacterium leprae, Nicotiana tabacum, Pasteurella multocida, Photobacterium leiognathi, Photobacterium phosphoreum, Pseudomonas aeruginosa, Pyricularia grisea, Pyrobaculum aerophilum, Ralstonia solanacearum, Rhodococcus erythropolis, Saccharomyces cerevisiae, Schizosaccharomyces pombe, Sinorhizobium meliloti, Spinacia oleracea, Streptomyces coelicolor, Sulfurisphaera tokodaii, Sulfurospirillum multivorans, Synechocystis sp., Thermotoga maritima, Vibrio cholerae, Xanthomonas campestris, Xanthomonas citri, Xylella fastidiosa, Yersinia pestis
Protein: ribH (P50856) [Actinobacillus pleuropneumoniae]; ribH (Q8UG70) [Agrobacterium tumefaciens, Agrobacterium tumefaciens C58 / ATCC 33970]; ribH (Q8YQ43) (strain PCC 7120) [Anabaena sp.]; ribH (O66529) [Aquifex aeolicus]; At2g44050 (O80575) [Arabidopsis thaliana]; ribH (O28152) [Archaeoglobus fulgidus]; ribH (Q44681) [Bacillus amyloliquefaciens]; ribH (P11998) [Bacillus subtilis]; ribH (Q9REF4) [Bartonella henselae]; ribH2 (P61711) [Brucella abortus]; ribH (Q8K9A6), ribH (Q9ZNM0) (ribH (Q8K9A6): subsp. Schizaphis graminum; ribH (Q9ZNM0): subsp. Acyrthosiphon pisum) [Buchnera aphidicola]; ribH (Q9PIB9) [Campylobacter jejuni]; ribH2 (Q9A8J4), ribH1 (Q9A9S4) [Caulobacter vibrioides]; ribH (Q9PLJ4) [Chlamydia muridarum]; ribH (Q9Z733) [Chlamydia pneumoniae]; ribH (O84737) [Chlamydia trachomatis]; ribH (Q8KAW4) [Chlorobaculum tepidum]; ribH (Q97LG8) [Clostridium acetobutylicum]; ribH (Q8XMW9) [Clostridium perfringens]; ribH (O24753) [Corynebacterium ammoniagenes]; ribH (Q8NQ53) [Corynebacterium glutamicum]; ribH (Q9RXZ8) [Deinococcus radiodurans]; ribH (Q8RIR4) (subsp. nucleatum) [Fusobacterium nucleatum]; ribH (P45149) [Haemophilus influenzae]; ribH (Q9KCL4) [Halalkalibacterium halodurans]; ribH (Q9HRM5) [Halobacterium salinarum]; ribH (O24854) [Helicobacter pylori]; ribH (Q9ZN56) [Helicobacter pylori J99]; ribH (Q9CGU6) [Lactococcus lactis subsp. lactis]; ribH1 (Q983B0), ribH2 (Q986N2) [Mesorhizobium loti]; ribH (Q57751) [Methanocaldococcus jannaschii]; ribH (Q8TYL5) [Methanopyrus kandleri]; ribH (Q8TPT7) [Methanosarcina acetivorans]; ribH (Q8Q093) [Methanosarcina mazei]; ribH (O27443) [Methanothermobacter thermautotrophicus]; ribH (Q9CCP3) [Mycobacterium leprae]; Q9XH13 [Nicotiana tabacum]; ribH (P57869) [Pasteurella multocida]; ribH (Q01994), ribH (Q93E92) [Photobacterium leiognathi]; ribH (P51963) [Photobacterium phosphoreum]; ribH (Q9HWX5) [Pseudomonas aeruginosa]; MGG_04626 (Q9UVT8) [Pyricularia grisea]; ribH (Q8ZTE3) [Pyrobaculum aerophilum]; ribH (Q8Y1H8) [Ralstonia solanacearum]; ribH (Q53107) [Rhodococcus erythropolis]; RIB4 (P50861) [Saccharomyces cerevisiae]; rib4 (Q9UUB1) [Schizosaccharomyces pombe]; ribH2 (Q92NI1), ribH1 (Q92QU0) [Sinorhizobium meliloti]; ribH (Q9EWJ9) [Streptomyces coelicolor]; ribH (Q975M5) [Sulfurisphaera tokodaii]; ribH (O68250) [Sulfurospirillum multivorans]; ribH (P73527) (strain PCC 6803) [Synechocystis sp.]; ribH (Q9X2E5) [Thermotoga maritima]; ribH (Q9KPU4) [Vibrio cholerae]; ribH (Q8PCM7) (pv. campestris) [Xanthomonas campestris]; ribH (Q8PPD6) [Xanthomonas citri]; ribH (Q9PES4) [Xylella fastidiosa]; ribH (Q8ZC41) [Yersinia pestis]
Natural substrates and products: 5-amino-6-(1-D-ribitylamino)pyrimidine-2,4(1H,3H)-dione + (S)-2-hydroxy-3-oxobutyl dihydrogen phosphate -> 6,7-dimethyl-8-(1-D-ribityl)lumazine + phosphate (penultimate step of riboflavin biosynthesis) [Mesorhizobium loti]; 5-amino-6-(1-D-ribitylamino)pyrimidine-2,4(1H,3H)-dione + (S)-2-hydroxy-3-oxobutyl dihydrogen phosphate -> 6,7-dimethyl-8-(1-D-ribityl)lumazine + phosphate + 2 H2O [Bacillus subtilis, Brucella abortus, Bacillus amyloliquefaciens, Halalkalibacterium halodurans, Thermotoga maritima, Vibrio cholerae]; 5-amino-6-(1-D-ribitylamino)pyrimidine-2,4(1H,3H)-dione + (S)-2-hydroxy-3-oxobutyl dihydrogen phosphate -> 6,7-dimethyl-8-(1-D-ribityl)lumazine + phosphate + 2 H2O (penultimate step of riboflavin biosynthesis) [Spinacia oleracea, Xanthomonas citri, Xanthomonas campestris, Xylella fastidiosa, Yersinia pestis, Mesorhizobium loti, Methanocaldococcus jannaschii, Brucella abortus, Actinobacillus pleuropneumoniae, Agrobacterium tumefaciens, Saccharomyces cerevisiae, Aquifex aeolicus, Arabidopsis thaliana, Archaeoglobus fulgidus, Bartonella henselae, Buchnera aphidicola, Campylobacter jejuni, Caulobacter vibrioides, Chlamydia muridarum, Chlamydia trachomatis, Chlorobaculum tepidum, Clostridium perfringens, Corynebacterium ammoniagenes, Corynebacterium glutamicum, Sulfurospirillum multivorans, Deinococcus radiodurans, Fusobacterium nucleatum, Haemophilus influenzae, Halobacterium salinarum, Helicobacter pylori J99, Lactococcus lactis subsp. lactis, Pyricularia grisea, Methanopyrus kandleri, Methanosarcina acetivorans, Methanosarcina mazei, Methanothermobacter thermautotrophicus, Mycobacterium leprae, Schizosaccharomyces pombe, Nicotiana tabacum, Anabaena sp., Pasteurella multocida, Photobacterium leiognathi, Photobacterium phosphoreum, Pseudomonas aeruginosa, Pyrobaculum aerophilum, Ralstonia solanacearum, Rhodococcus erythropolis, Sinorhizobium meliloti, Streptomyces coelicolor, Sulfurisphaera tokodaii, Synechocystis sp., Agrobacterium tumefaciens C58 / ATCC 33970]
Substrates and products: 5-amino-6-(1-D-ribitylamino)pyrimidine-2,4(1H,3H)-dione + (S)-2-hydroxy-3-oxobutyl dihydrogen phosphate -> 6,7-dimethyl-8-(1-D-ribityl)lumazine + phosphate + 2 H2O (penultimate step of riboflavin biosynthesis) [Clostridium acetobutylicum, Helicobacter pylori]
Post-translational modification: lumazine synthase is found in different species in two different quaternary structures, pentameric and icosahedral, built from practically the same structural monomeric unit. The icosahedral structure is best described as a capsid of twelve pentamers. Despite this noticeable difference, the active sites are virtually identical in all structurally studied members. The main regions involved in the catalysis are located at the interface between adjacent subunits in the pentamer. Combined analysis that includes sequence-structure and evolutionary studies to find the sequence determinants of the different quaternary assemblies of this enzyme. The positions involved in icosahedral contacts suffer a larger increase in constraints than the rest. Eight sequence sites that would be the most important icosahedral sequence determinants are identified [Chlamydia muridarum]
Subunits: 60-mer (sequence determinants responsible for the icosahedral quaternary structure) [Spinacia oleracea, Bacillus subtilis, Aquifex aeolicus]; lumazine synthase is found in different species in two different quaternary structures, pentameric and icosahedral, built from practically the same structural monomeric unit. The icosahedral structure is best described as a capsid of twelve pentamers. Despite this noticeable difference, the active sites are virtually identical in all structurally studied members. The main regions involved in the catalysis are located at the interface between adjacent subunits in the pentamer. Combined analysis that includes sequence-structure and evolutionary studies to find the sequence determinants of the different quaternary assemblies of this enzyme. The positions involved in icosahedral contacts suffer a larger increase in constraints than the rest. Eight sequence sites that would be the most important icosahedral sequence determinants are identified [Spinacia oleracea, Photobacterium leiognathi, Bacillus subtilis, Xanthomonas citri, Xanthomonas campestris, Xylella fastidiosa, Yersinia pestis, Mesorhizobium loti, Methanocaldococcus jannaschii, Brucella abortus, Actinobacillus pleuropneumoniae, Agrobacterium tumefaciens, Saccharomyces cerevisiae, Aquifex aeolicus, Arabidopsis thaliana, Archaeoglobus fulgidus, Bacillus amyloliquefaciens, Halalkalibacterium halodurans, Bartonella henselae, Buchnera aphidicola, Campylobacter jejuni, Caulobacter vibrioides, Chlamydia trachomatis, Chlamydia pneumoniae, Chlorobaculum tepidum, Clostridium acetobutylicum, Clostridium perfringens, Corynebacterium ammoniagenes, Corynebacterium glutamicum, Sulfurospirillum multivorans, Deinococcus radiodurans, Fusobacterium nucleatum, Haemophilus influenzae, Halobacterium salinarum, Helicobacter pylori, Helicobacter pylori J99, Lactococcus lactis subsp. lactis, Pyricularia grisea, Methanopyrus kandleri, Methanosarcina acetivorans, Methanosarcina mazei, Methanothermobacter thermautotrophicus, Mycobacterium leprae, Schizosaccharomyces pombe, Nicotiana tabacum, Anabaena sp., Pasteurella multocida, Photobacterium phosphoreum, Pseudomonas aeruginosa, Pyrobaculum aerophilum, Ralstonia solanacearum, Rhodococcus erythropolis, Sinorhizobium meliloti, Streptomyces coelicolor, Sulfurisphaera tokodaii, Synechocystis sp., Thermotoga maritima, Vibrio cholerae]; pentamer [Brucella abortus, Saccharomyces cerevisiae, Pyricularia grisea, Schizosaccharomyces pombe]